yu ping feng san
Homo sapiens, Comparative Toxicogenomics Database, MeSH C506362

Yu ping feng san results in decreased expression of mRNA:
- CDC42, CREB1, GRB2, MAPK1, MAPK14, MAPK3, PDGFRB (PMID 36627003)
- BCL2, GSTM1, GSTP1 (PMID 34135758)

Yu ping feng san results in decreased expression of protein:
- ABCB1, ABCG2, RELA (PMID 34135758)

Yu ping feng san results in increased expression of mRNA:
- BAX (PMID 34135758)

Interactions in context:
- yu ping feng san inhibits the reaction [Verapamil results in increased activity of ABCB1 protein] (PMID 34135758)
- yu ping feng san inhibits the reaction [Probenecid results in increased activity of ABCC2 protein] (PMID 34135758)
- yu ping feng san inhibits the reaction [Benzbromarone results in increased activity of ABCC3 protein] (PMID 34135758)
- yu ping feng san inhibits the reaction [Sulfasalazine results in increased activity of ABCG2 protein] (PMID 34135758)

Effects on cell and tissue processes:
- yu ping feng san results in increased apoptotic process, in Hepatocytes, Cell Line, Tumor (PMID 36627003)
- yu ping feng san results in decreased cell population proliferation, in Hepatocytes, Cell Line, Tumor (PMID 36627003)
- yu ping feng san results in decreased cellular metabolic process, in Hepatocytes, Cell Line, Tumor (PMID 36627003)
- [yu ping feng san affects mitotic cell cycle process] which results in decreased G0 to G1 transition, in Hepatocytes, Cell Line, Tumor (PMID 36627003)
- [yu ping feng san affects mitotic cell cycle process] which results in increased G0 to G1 transition, in Hepatocytes, Cell Line, Tumor (PMID 36627003)
- yu ping feng san affects mitotic cell cycle process, in Hepatocytes, Cell Line, Tumor (PMID 36627003)
- [yu ping feng san affects mitotic cell cycle process] which results in decreased mitotic S phase, in Hepatocytes, Cell Line, Tumor (PMID 36627003)
- [yu ping feng san affects mitotic cell cycle process] which results in increased mitotic S phase, in Hepatocytes, Cell Line, Tumor (PMID 36627003)
- [yu ping feng san results in increased positive regulation of response to drug] which results in increased susceptibility to and results in increased activity of Cisplatin, in A549 Cells (PMID 34135758)
